A biochemical reaction

Equation
N-Acetylmuramoyl-Ala + H2O <=> N-Acetylmuramate + L-Alanine

Compounds
- H2O (C00001, H2O)
- L-Alanine (C00041, C3H7NO2)
- N-Acetylmuramate (C02713, C11H19NO8)
- N-Acetylmuramoyl-Ala (C02999, C14H24N2O9)

Substrate-product pairs
- L-Alanine / N-Acetylmuramoyl-Ala (RC00064)
- N-Acetylmuramate / N-Acetylmuramoyl-Ala (RC00141)

This reaction is N-acetylmuramoyl-Ala amidohydrolase.
KEGG reaction R04112

Enzymes
- N-acetylmuramoyl-L-alanine amidase (EC 3.5.1.28)

Orthologs
- peptidoglycan recognition protein (PGRP, K01446): human PGLYRP2, PGLYRP3, PGLYRP4, PGLYRP1
- N-acetylmuramoyl-L-alanine amidase (xlyAB, K01447)
- N-acetylmuramoyl-L-alanine amidase (amiABC, K01448): E. coli amiA, amiC, amiB
- cell wall hydrolase (cwlJ, K01449)

Cross-references
- RHEA: 31086
